(+)-7-Isojasmonic acid (cpd15033) in ModelSEED biochemistry

formula C12H17O3, charge -1, mass 209.0; SMILES CC/C=C\C[C@@H]1C(=O)CC[C@@H]1CC(=O)[O-]; InChIKey ZNJFBWYDHIGLCU-QKMQQOOLSA-M

Synonyms: (+)-7-epi-jasmonate; (+)-7-iso-jasmonate; (+)-7-iso-jasmonic acid; (+)-7-isojasmonate; (3R,7S)-(+)-7-iso-jasmonate; iso-jasmonic acid; {(1R,2S)-3-oxo-2-[(2Z)-pent-2-en-1-yl]cyclopentyl}acetate

KEGG C16317; MetaCyc CPD-731; ChEBI 136179

Formed in:
- H2O + (+)-7-Isojasmonic acid CoA => CoA + H+ + (+)-7-Isojasmonic acid (rxn07692, EC 3.2.1.-)
- H2O + jasmonoyl-CoA => CoA + H+ + (+)-7-Isojasmonic acid (rxn21073, EC 3.1.2.20)
- 3 O2 + OPC-8:0 => 3 Acetate + 3 H+ + (+)-7-Isojasmonic acid (rxn24292)
- (+)-7-Isojasmonic acid [inside] <=> (+)-7-Isojasmonic acid [outside] (rxn33033)
- H2O + (+)-7-iso-JA-L-Ile <=> L-Isoleucine + (+)-7-Isojasmonic acid (rxn41644, EC 3.5.1.127)
Consumed in:
- (+)-7-Isojasmonic acid <=> Jasmonate (rxn24296)
- H2O + (+)-7-Isojasmonic acid <=> 2 H+ + Z-12-hydroxyjasmonate (rxn37021)
- ATP + L-Isoleucine + (+)-7-Isojasmonic acid <=> PPi + AMP + H+ + (+)-7-iso-JA-L-Ile (rxn37022, EC 6.3.-.-)